Curated chemical-gene interactions, Comparative Toxicogenomics Database
Organism: Homo sapiens

The compound binds to protein:
- ALB (PMID 22591159)

Compound: Sulfinic Acids (MeSH D013441)
